Pyruvate carboxylase 2 (PYC2, YBR218C, UniProt P32327); also called Pyruvic carboxylase 2, PCB 2

Organism: Saccharomyces cerevisiae S288C
EC: 6.4.1.1
Location: Cytoplasm
General function: Involved in catalytic activity
Specific function: Pyruvate carboxylase catalyzes a 2-step reaction, involving the ATP-dependent carboxylation of the covalently attached biotin in the first step and the transfer of the carboxyl group to pyruvate in the second

Pathways:
Pyruvate metabolism (PW002447); Citrate cycle (TCA cycle) (ec00020); Pyruvate metabolism (ec00620)

Reactions:
Adenosine triphosphate + Pyruvic acid + Hydrogen carbonate <=> ADP + phosphate + Oxalacetic acid
Pyruvic acid + Carbonic acid + Adenosine triphosphate => phosphate + hydron + Oxalacetic acid + ADP

Metabolites:
Adenosine triphosphate; Pyruvic acid; Oxalacetic acid; Carbonic acid; hydron; phosphate; ADP; Hydrogen carbonate

Gene Ontology:
Component: cell part; intracellular part; cytoplasm
Function: adenyl ribonucleotide binding; ATP binding; vitamin binding; biotin binding; catalytic activity; ligase activity; ligase activity, forming carbon-carbon bonds; binding; pyruvate carboxylase activity; nucleoside binding; purine nucleoside binding; adenyl nucleotide binding
Process: small molecule metabolic process; alcohol metabolic process; monosaccharide metabolic process; hexose metabolic process; metabolic process; glucose metabolic process; gluconeogenesis

References:
PMID 1921979, PMID 8554526, PMID 7813418, PMID 14562106, PMID 18407956